D-Ribulose (cpd00258) in ModelSEED biochemistry

formula C5H10O5, charge 0, mass 150.0; SMILES OCC1(O)OC[C@@H](O)[C@H]1O; InChIKey LQXVFWRQNMEDEE-ZZKAVYKESA-N

Synonyms: keto-D-ribulose; D-Arabinoketose; D-Arabinulose; D-Riboketose; D-Rul; D-erythro-2-Pentulose; D-erythro-Pent-2-ulose; D-erythro-pent-2-ulose

KEGG C00309; MetaCyc CPD-24936, D-RIBULOFURANOSE, D-RIBULOSE; ChEBI 17173; BiGG rbl__D

Formed in:
- D-Ribose <=> D-Ribulose (rxn00798, EC 5.3.1.20)
- D-Arabinose <=> D-Ribulose (rxn01152, EC 5.3.1.3)
- 2 Cytochrome c3+ + Ribitol <=> 2 Cytochrome c2+ + D-Ribulose (rxn01382, EC 1.1.2.2)
- NAD + Ribitol <=> NADH + H+ + D-Ribulose (rxn01383, EC 1.1.1.56)
- NAD + D-Lyxitol <=> NADH + H+ + D-Ribulose (rxn04932, EC 1.1.1.250)
- NADP + D-Lyxitol <=> NADPH + H+ + D-Ribulose (rxn04942, EC 1.1.1.287)
- H2O [inside] + ATP [inside] + D-Ribulose [outside] => ADP [inside] + Phosphate [inside] + H+ [inside] + D-Ribulose [inside] (rxn18450, EC 3.6.3.17)
- D-ARABINOSE <=> D-Ribulose (rxn19444, EC 5.3.1.3)
- RIBOSE <=> D-Ribulose (rxn20785, EC 5.3.1.20)
- beta-D-Ribofuranose <=> D-Ribulose (rxn37019, EC 5.3.1.20)
- Ribose <=> D-Ribulose (rxn46472, EC 5.3.1.20)
Consumed in:
- ATP + D-Ribulose <=> ADP + H+ + D-Ribulose5-phosphate (rxn01114, EC 2.7.1.16, 2.7.1.47)
- ATP + D-Ribulose <=> ADP + H+ + D-ribulose-1-P (rxn19445)
- D-Ribulose <=> D-Lyxulose (rxn53169)